5-epi-alpha-selinene synthase
Rhea reaction RHEA:31819

Enzyme classification: EC 4.2.3.90, 5-epi-alpha-selinene synthase
Equation: (2E,6E)-farnesyl diphosphate = 5-epi-alpha-selinene + diphosphate
Left side:
- (2E,6E)-farnesyl diphosphate [2-trans,6-trans-farnesyl diphosphate(3−)]: CHEBI:175763; formula C15H25O7P2, charge -3; SMILES CC(C)=CCC/C(C)=C/CC/C(C)=C/COP(=O)([O-])OP(=O)([O-])[O-]
Right side:
- 5-epi-alpha-selinene [5-epi-α-selinene]: CHEBI:63445; formula C15H24, charge 0; SMILES C=C(C)[C@@H]1CC[C@@]2(C)CCC=C(C)[C@H]2C1
- diphosphate [diphosphate(3−)]: CHEBI:33019; formula HO7P2, charge -3; SMILES O=P([O-])([O-])OP(=O)([O-])O
Reaction SMILES (left to right): CC(C)=CCC/C(C)=C/CC/C(C)=C/COP(=O)([O-])OP(=O)([O-])[O-]>>[H][C@@]1(C(=C)C)CC[C@@]2(C)CCC=C(C)[C@@]2([H])C1.O=P([O-])([O-])OP(=O)([O-])O
Status: approved, chemically balanced.
Cross-references: MetaCyc RXN-12824; KEGG R09890

Enzymes curated in Swiss-Prot (1 proteins, 1 organisms):
- Nostoc punctiforme (strain ATCC 29133 / PCC 73102): Npun_R3832, Germacrene A synthase (B2J4A4; experimental; PMID:18658271)

Literature: PMID:18658271
